MNXR158821: HMR 6359

Reaction: 2 Na(+) (MNXM27) [side 1] + 2'-deoxyguanosine (MNXM647) [side 1] = 2 Na(+) (MNXM27) [side 2] + 2'-deoxyguanosine (MNXM647) [side 2]
Mass and charge balanced. Transport between compartments.
Compounds:
- Na(+) (MNXM27; chebi:29101), Na, charge 1, SMILES [Na+]
- 2'-deoxyguanosine (MNXM647; chebi:17172), C10H13N5O4, charge 0, SMILES NC1=NC2=C(N=CN2[C@H]2C[C@H](O)[C@@H](CO)O2)C(=O)N1

The same reaction in each source database:
- BiGG HMR_6359 (HMR 6359): Deoxyguanosine [cytosol] + 2 Sodium [cytosol] = Deoxyguanosine [extracellular] + 2 Sodium [extracellular]
- VMH HMR_6359: 2 Sodium [extracellular] + Deoxyguanosine [extracellular] => 2 Sodium [cytosol] + Deoxyguanosine [cytosol]
